A compound

## Properties
Formula: C13H10ClNO2
Exact mass: 247.04
Mol weight: 247.677

Name of this compound: 3-Chlorosalicylanilide
KEGG compound C11290

## Cross-references
PubChem: 13465
ChEBI: 1475
NIKKAJI: J2.773.605J
